# 2-Cyanopyridine
KEGG compound C02221

Properties
- Formula: C6H4N2
- Exact mass: 104.0374
- Mol weight: 104.11

Cross-references
- CAS: 100-70-9
- PubChem: 5286
- ChEBI: 27837
- J-GLOBAL: J58.011B
